Spinal cord injury
Organism: Homo sapiens. WikiPathways WP2431.
Classified as: microglial cell; post-traumatic stress disorder; disease pathway; T cell; spinal cord motor neuron; motor neuron; monocyte; neurological disorder pathway; spinal cord disease; B cell; neutrophil; macrophage; oligodendrocyte; astrocyte of the spinal cord

This pathway provides an overview of cell types, therapeutic targets, drugs, new proposed targets and pathways implicated in spinal cord injury. Spinal cord injury is a complex multistep process that involves the regulation of gene expression and signaling in motor neurons, oligodentrocytes, microglia, and astrocytes that trigger immediate immune responses lasting several weeks. Within 24 hours, chemoattractants  and cytokines released from the site of injury activate neutrophils which further recruit B and T cells or recruit monocytes that ultimately result in infiltration and activation by microglia and macrophages. These immune responses result in inflammation, excitotoxicity, cell death, formation of glial scar, and suppression of axonal regeneration. An increase in the expression of cell cycle genes further results in proliferation of astrocytes and microglia that leads to apoptosis and necrosis of oligodentrocytes and neurons. An example therapy is the administration of the immunosuppressant FK506, also used in transplantation to offer neuroprotection.

Proteins on this pathway have targeted assays available via the CPTAC Assay Portal.

Interactions:
- Spinal Cord Injury -> Motor Neuron; Oligodendrocyte
- Motor Neuron; Oligodendrocyte -> (PLXNA2, ZFP36, PTPRA, NR4A1, BTG2, FBR, FOS, EGR1, EPHNB2 (EFNB2), MMP9, GAP43, FK506, FKBP1A) (dashed line)
- (FCGR2A, IL1B, IL4, TGFB1, TLR4) -> Activated Microglia/ Macrophages
- 2-Methoxyestradiol -> (AQP1, AQP4)
- TNF -> Activated Microglia/ Macrophages
- melittin -> PLA2G5
- ANXA1 -| PLA2G5
- (MBP, RTN4) -> Monocytes (with Monocyte Chemoattractants)
- nucleus -> Pro-Inflammatory Factors (MIF, NOS2, NOS1, IL2, TNF, IL6, IL1B, CXCL10) (inhibited by FK506)
- Pro-Inflammatory Factors (MIF, NOS2, NOS1, IL2, TNF, IL6, IL1B, CXCL10) -> nucleus
- Pro-Inflammatory Factors (MIF, NOS2, NOS1, IL2, TNF, IL6, IL1B, CXCL10) -> T-Cells
- nucleus -> nucleus
- nucleus -> Axonal Retraction
- PLA2G6 -> Arachidonic acid
- Arachidonic acid -> PGH2
- PGH2 -> Demyelination (dashed line)
- SEMA6A -> PLXNA2
- Oligodendrocyte -> (AQP1, MBP, RTN4, AQP4, PLA2G6, PLA2G5, PLA2G2A, melittin, ANXA1, KLK8, PGH2, SEMA6A, 2-Methoxyestradiol) (dashed line)
- NOS2 [nucleus] -> TNF
- NOS2 [nucleus] -> NO
- vesicle -> TOXIC FERROUS IRON
- Cytotoxic -> Glial Scar
- Microglia -> Pro-Inflammatory Factors (MIF, NOS2, NOS1, IL2, TNF, IL6, IL1B, CXCL10) (inhibited by FK506)
- EPHNB2 (EFNB2) -> Focal Adensions
- FK506 -> FKBP1A
- FKBP1A -> GAP43 (dashed line)
- FK506 -| PPP3CA
- PPP3CA -> IL2
- IL2 -> nucleus
- nucleus -> Neuro protection (dashed line)
- Neurtrophils -> nucleus (dashed line)
- PD 168393 -| EGFR
- Neutrophil Chemoattractants (LTB4, C5, CXCL1, CXCL8, IL1A) -> TT
- SOX9 -> GFAP
- SOX9 -> (CHST11, COL4A1, XYLT1, COL2A1)
- SOX9 -> Chondroitin Sulfate Proteoglycans
- C3 Toxin -| (RHOA, RHOC, RHOB, ROCK2)
- (RHOA, RHOC, RHOB, ROCK2) -> TP53 (dashed line)
- B Cell Stimulating -> nucleus
- nucleus -> Antibody Release (dashed line)
- Antibody Release -> C1Q and Fc receptive cells (dashed line)
- (MAG, RTN4, OMG (LOC101927057)) -> (RTN4R, LILRB3)
- (RTN4R, LILRB3) -> (RHOA, RHOC, RHOB, ROCK2)
- Legend is linked to TT:Therapeutic Target (increase)
- MIR23B -| NOX4 (PMID 23152062)
- LEP -| CASP3
- CASP3 -> Neuron & Oligodendrocyte Apoptosis/Necrosis
- APEX1 -> ROS (ROS1)
- ROS (ROS1) -> Neuron & Oligodendrocyte Apoptosis/Necrosis
- Microglia -> Astrocyte Gliosis (inhibited by Olomoucine)
- Astrocyte Gliosis -> Glial Scar (inhibited by (CDC42, RAC1); PMID 21283639)
- (PRB1, CDK2, FOS, MMP12, CCNG1, CDK4, TACR1, E2F5, RB1, PRKCA, E2F1, MAPK1, CCND1, MYC, GADD45A, MAPK3, CDK1, FOXO3, CDKN1B) -> Astroctye (inhibited by FK506)
- Olomoucine -| CDK1
- PDYN -> GRIN1
- GRIN1 -> TP53 (dashed line)
- MAPK1 -| TACR1
- MAPK1 -| PRKCA
- BDNF -> NGFR
- NGFR -> Neuron & Oligodendrocyte Apoptosis/Necrosis
- Myelin Injury Response is linked to Myelin Injury Response

Also drawn, without a connecting line: TT; ECM Breakdown (MMP9); TT; TT; TT (PTPRZ1, CSPG4, NCAN, VCAN, ACAN, BCAN); Immediate Response Genes (ZFP36, PTPRA, NR4A1, BTG2, FBR, FOS, EGR1); TT (MMP9); KLK8; TP53; TLR4; IFNG; GDNF [nucleus]; CCR2 [nucleus]; PTGS2; ARG1 [nucleus]; MMP9; CD47; VIM; TNFSF13B; LTB; TNFSF13; GJA1; AIF1; E2F5; MYC; MMP12; C1QB; SLIT1; NTN1; GADD45A; RB1; FOS; LGALS3; SLIT2; RGMA; PRB1; E2F1; CCND1; FECHP1; SLIT3; CDK2; MAPK3; CDK4; CCNG1; FOXO3; CDKN1B; ICAM1; SELP

Genes and proteins (117): NGFR, APEX1, MIF, LEP, LGALS3, TNFSF13, LTB4R, AQP1, TNFSF13B, AIF1, PTPRZ1, PDYN, LTB, PLXNA2, FECHP1, CSPG4, CD47, C1QB, CDC42, ZFP36, FCGR2A, PRB1, PTPRA, IL1B, NOS2, TNF, NR4A1, IL4, BTG2, CDK2, NOS1, IL2, IL6, TLR4, FOS, TGFB1, EGR1, MMP12, IFNG, MBP, RTN4, C5, CXCL1, CXCL8, AQP4, ARG1, EPHA4, EFNB2, CXCL10, CCNG1, MMP9, NCAN, SLIT1, SLIT2, SLIT3, NTN1, RGMA, CCR2, IL1R1, IL1A, CXCL2, CCL2, PLA2G6, PLA2G5, PLA2G2A, ANXA1, ICAM1, SELP, KLK8, GFAP, CDK4, TACR1, E2F5, RB1, PRKCA, E2F1, MAPK1, CCND1, MYC, GADD45A, MAPK3, TP53, CHST11, VCAN, COL4A1, XYLT1, COL2A1, ACAN, BCAN, SOX9, GRIN1, VIM, PPP3CA, GAP43, FKBP1A, MAG, RHOA, RHOC, RHOB, ROCK2, LOC101927057, RTN4R, LILRB3, PTGS2, ROS1, NOX4, MIR23B, CDK1, GDNF, SEMA6A, GJA1, BDNF, RAC1, FOXO3, CDKN1B, EGFR, CASP3

Metabolites: LTB4, NO, melittin, FK506, Arachidonic acid, PGH2, Olomoucine, 2-Methoxyestradiol, PD 168393

Diagram labels: Time; Swelling/Edema; Plasticity; Antigens Released; Recruitment; Axonal Growth Inhibition; Red Blood Cells; Oligodendrocyte Injury Response; Myelin; (Transient) Repair; Label; Axonal Regeneration; T Cell Stimulating; ECM Breakdown; Glial Scar Fromation; B-Cells; Astrocyte Injury Response; Intermediate Fillament; IgG, IgM; N2 Glial Precursor; TT:Therapeutic Target (decrease); ATP-Release; Astroctye; G1-S Cell Cycle Re-entry (TT); Axon Retraction; Proliferation; Microglia Activation; Endothelial Leukocyte Adehsion Factors
Literature for components:
- NGFR: PMID 17706365
- APEX1: PMID 18637713
- MIF: PMID 16504406
- LEP: PMID 22536415
- LGALS3: PMID 22884909
- LTB4R: PMID 20304963
- AQP1: PMID 21092735
- AIF1: PMID 11585624
- PDYN: PMID 17698296
- PLXNA2: PMID 22564823
- FECHP1: PMID 22884909
- CD47: PMID 21168495
- C1QB: PMID 22884909
- TNF: PMID 17621255
- AQP4: PMID 18267965
- MMP9: PMID 21657851
- IL1R1: PMID 19932745
- ANXA1: PMID 17917587
- KLK8: PMID 17629414
- GFAP: PMID 21657851
- TP53: PMID 23035104
- GRIN1: PMID 16602711
- VIM: PMID 12861073
- FK506: PMID 22771695
- FK506: PMID 19350383
- LILRB3: PMID 21640756
- PTGS2: PMID 9872457
- Olomoucine: PMID 17482149
- GDNF: PMID 16295699
- SEMA6A: PMID 22564823
- GJA1: PMID 22399755
- 2-Methoxyestradiol: PMID 21092735
- FOXO3: PMID 22930444
- CDKN1B: PMID 22930444
- PD 168393: PMID 17567803
References:
- Adjan VV et al. (2007) Caspase-3 activity is reduced after spinal cord injury in mice lacking dynorphin: differential effects on glia and neurons. Neuroscience. PMID 17698296
- Dekaban GA et al. (2009) Pathogenic antibodies are active participants in spinal cord injury. J Clin Invest. PMID 19770517
- Pineau I et al. (2010) Astrocytes initiate inflammation in the injured mouse spinal cord by promoting the entry of neutrophils and inflammatory monocytes in an IL-1 receptor/MyD88-dependent fashion. Brain Behav Immun. PMID 19932745
- Fernأ،ndez-Martos CM et al. (2012) Acute leptin treatment enhances functional recovery after spinal cord injury. PLoS One. PMID 22536415
- Tian DS et al. . PMID 17482149
- Di Giovanni S et al. . PMID 12666113
- Chalimoniuk M et al. (2006) Macrophage migration inhibitory factor induces cell death and decreases neuronal nitric oxide expression in spinal cord neurons. Neuroscience. PMID 16504406
- Saganová K et al. . PMID 19350383
- Liu NK et al. (2007) Annexin A1 reduces inflammatory reaction and tissue damage through inhibition of phospholipase A2 activation in adult rats following spinal cord injury. J Neuropathol Exp Neurol. PMID 17917587
- Wu J et al. (2011) Cell cycle activation and spinal cord injury. Neurotherapeutics. PMID 21373950
- Kitayama M et al. (2011) Activated microglia inhibit axonal growth through RGMa. PLoS One. PMID 21957482
- . PMID 19770513
- . PMID 16498630
- Fabes J et al. . PMID 16623828
- Sharma HS . PMID 21161717
- Farooque M et al. (1999) Improved recovery after spinal cord trauma in ICAM-1 and P-selectin knockout mice. Neuroreport. PMID 10094148
- Genovese T et al. (2008) TNF-alpha blockage in a mouse model of SCI: evidence for improved outcome. Shock. PMID 17621255
- Shim SO et al. (2012) PlexinA2 limits recovery from corticospinal axotomy by mediating oligodendrocyte-derived Sema6A growth inhibition. Mol Cell Neurosci. PMID 22564823
- Huang C et al. (2012) Critical role of connexin 43 in secondary expansion of traumatic spinal cord injury. J Neurosci. PMID 22399755
- Menet V et al. . PMID 12861073
- Hashimoto M et al. (2005) Stimulation of production of glial cell line-derived neurotrophic factor and nitric oxide by lipopolysaccharide with different dose-responsiveness in cultured rat macrophages. Biomed Res. PMID 16295699
- Pajoohesh-Ganji A et al. (2012) Characterization of inflammatory gene expression and galectin-3 function after spinal cord injury in mice. Brain Res. PMID 22884909
- Ju P et al. (2012) Induction of neuronal phenotypes from NG2+ glial progenitors by inhibiting epidermal growth factor receptor in mouse spinal cord injury. Glia. PMID 22865681
- McKillop WM et al. . PMID 23027386
- Yu CG et al. . PMID 20067580
- Im YB et al. . PMID 23152062
- Erschbamer M et al. (2007) Inhibiting epidermal growth factor receptor improves structural, locomotor, sensory, and bladder recovery from experimental spinal cord injury. J Neurosci. PMID 17567803
- Eng LF et al. (2000) Glial fibrillary acidic protein: GFAP-thirty-one years (1969-2000). Neurochem Res. PMID 11059815
- Floriddia EM et al. . PMID 23035104
- Chu GK et al. (2007) The p75 neurotrophin receptor is essential for neuronal cell survival and improvement of functional recovery after spinal cord injury. Neuroscience. PMID 17706365
- Lee JK et al. . PMID 20547125
- Myers SA et al. (2011) CD47 knockout mice exhibit improved recovery from spinal cord injury. Neurobiol Dis. PMID 21168495
- Woods AS et al. (2006) Decoy peptides that bind dynorphin noncovalently prevent NMDA receptor-mediated neurotoxicity. J Proteome Res. PMID 16602711
- Saganovأ، K et al. . PMID 22771695
- Wang YF et al. (2011) 2-Methoxyestradiol inhibits the up-regulation of AQP4 and AQP1 expression after spinal cord injury. Brain Res. PMID 21092735
- Saadoun S et al. . PMID 18267965
- David S et al. (2011) Repertoire of microglial and macrophage responses after spinal cord injury. Nat Rev Neurosci. PMID 21673720
- Terayama R et al. (2007) Neuropsin promotes oligodendrocyte death, demyelination and axonal degeneration after spinal cord injury. Neuroscience. PMID 17629414
- Jain A et al. (2011) Sustained delivery of activated Rho GTPases and BDNF promotes axon growth in CSPG-rich regions following spinal cord injury. PLoS One. PMID 21283639
- Zhang S et al. (2013) FOXO3a/p27kip1 expression and essential role after acute spinal cord injury in adult rat. J Cell Biochem. PMID 22930444
- Lأ³pez-Vales R et al. (2011) Phospholipase A2 superfamily members play divergent roles after spinal cord injury. FASEB J. PMID 21868473
- Saiwai H et al. (2010) The LTB4-BLT1 axis mediates neutrophil infiltration and secondary injury in experimental spinal cord injury. Am J Pathol. PMID 20304963
- Cafferty WB et al. . PMID 20484625
- Lee SM et al. (2011) Prevention of both neutrophil and monocyte recruitment promotes recovery after spinal cord injury. J Neurotrauma. PMID 21657851
- Tonai T et al. (2001) A neutrophil elastase inhibitor (ONO-5046) reduces neurologic damage after spinal cord injury in rats. J Neurochem. PMID 11553680
- . PMID 19061375
- Tohda C et al. (2011) Current and future therapeutic strategies for functional repair of spinal cord injury. Pharmacol Ther. PMID 21640756
- Lavezzi AM et al. (2009) Sudden Infant Death Syndrome and Sudden Intrauterine Unexplained Death: Correlation Between Hypoplasia of Reaphé Nuclei and Serotonin Transporter Gene Promoter Polymorphism. Pediatr Res. PMID 19342987
- Schwab JM et al. (2001) AIF-1 expression defines a proliferating and alert microglial/macrophage phenotype following spinal cord injury in rats. J Neuroimmunol. PMID 11585624
- Puschmann TB et al. . PMID 20202079
- Resnick DK et al. (1998) Role of cyclooxygenase 2 in acute spinal cord injury. J Neurotrauma. PMID 9872457
- DAGCI T et al. (2009) Alterations in the expression of the apurinic/apyrimidinic endonuclease-1/redox factor-1 (APE/ref-1) and DNA damage in the caudal region of acute and chronic spinal cord injured rats treated by embryonic neural stem cells. Physiol Res. PMID 18637713